UTH1 (SGD:S000001750)
Organism: Saccharomyces cerevisiae S288C
Type: Gene Ontology causal activity model

Annotated activities:
- UTH1 acts in autophagy of mitochondrion [mutant phenotype: PMID 15247238]
- UTH1 acts in fungal-type cell wall biogenesis [mutant phenotype: PMID 20070376]
- UTH1 has no recorded molecular function [no data found: GO_REF:0000015]
Other statements:
- UTH1 (located in mitochondrial inner membrane) [direct assay: PMID 23910823]